ethanolamine kinase
KEGG ortholog K00894
Symbol: ETNK, EKI
EC: 2.7.1.82

Reactions catalysed:
- ATP + Ethanolamine <=> ADP + Ethanolamine phosphate (R01468)

Pathways:
- Glycerophospholipid metabolism (map00564)
- Metabolic pathways (map01100)

Modules:
- Phosphatidylethanolamine (PE) biosynthesis, ethanolamine => PE (M00092)

Diseases:
- Atypical chronic myeloid leukemia (H02412)

Functional classification:
- Enzymes > 2. Transferases > 2.7  Transferring phosphorus-containing groups > 2.7.1  Phosphotransferases with an alcohol group as acceptor > 2.7.1.82  ethanolamine kinase

Genes in model organisms:
- Homo sapiens (human): ETNK2, ETNK1
- Mus musculus (house mouse): Etnk2, Etnk1
- Drosophila melanogaster (fruit fly): eas
- Caenorhabditis elegans (nematode): ckc-1
- Saccharomyces cerevisiae (budding yeast): EKI1
- Arabidopsis thaliana (thale cress): emb1187
- Rattus norvegicus (rat): Etnk1, Etnk2
- Danio rerio (zebrafish): etnk2, etnk1
- Oryza sativa japonica (Japanese rice): 4347160

Cross-references:
- COG: COG0510
- GO: 0004305

References:
- Hurley TM et al. Eki2 is upregulated specifically in the testis during mouse sex determination. Gene Expr Patterns 4:135-40 (2004) doi:10.1016/j.modgep.2003.09.010
